DUBs and their role in Hippo signaling
Regulation of the Hippo signaling pathway by deubiquitinating enzymes in cancer. Ashley Mussell, et al. Genes Dis. 2019 Dec;6(4):335-341. PMC6888741, F4

Schematic of DUBs and their role in Hippo signaling.

Candidate Homo sapiens genes, from OCR of the figure and alias matching: LATS1, LATS2, ITCH, USP21, YOD1, OTUD1, AMOT, USP9X, OTUB2, VGLL4, USP11
